Principal metabolic outcomes of the kynurenine pathway
Do Endothelial cells eat Tryptophan to die?. Charity Duran, et al. Circ Res. 2014 Jan 31;114(3):406-408. PMC3984904, F1

Automatic matches of the figure's words to Homo sapiens gene names (unchecked): QPRT, TSTD1, KMO, IDO1
